Relations of Homo sapiens ACSS2 in HumanCyc, through Pathway Commons
The pairs below are inferred automatically from reactions and complexes. Any citations are for those, not for the pair itself.

ACSS2 catalyses a step that follows the step catalysed by AANAT [PMID 8661026, 10722724, 10843999, 12623130, 13084583]; ABHD5 [PMID 10843999]; ACAA1 [PMID 10843999]; ACAT1 [PMID 10843999, 17371050]; ACAT2 [PMID 7911016, 9380443, 10843999, 12623130, 15733928]; ACHE [PMID 10843999]; ACOT1 [PMID 10843999, 11696000, 15638818, 16423998, 16934754, 16940157 and 8 more]; ACOT12 [PMID 6109001, 10843999, 11696000, 12623130, 15638818, 16423998 and 12 more]; ACOT2 [PMID 10843999, 16940157]; ACOT4 [PMID 10843999, 16940157]; ACOT7 [PMID 10843999, 11696000, 15638818, 16423998, 16934754, 16940157 and 8 more]; ACOT8 [PMID 10843999]; ACOT9 [PMID 10843999]; AGPAT1 [PMID 838734, 9212163, 9461603, 10843999, 12623130, 15367102 and 8 more]; AGPAT2 [PMID 9212163, 9461603, 10843999, 12623130, 15367102, 16495223 and 7 more]; AGPAT3 [PMID 9212163, 9461603, 10843999, 12925777, 15367102, 16495223 and 11 more]; AGPAT4 [PMID 9212163, 9461603, 10843999, 12623130, 15367102, 16495223 and 7 more]; AGPAT5 [PMID 9212163, 9461603, 10843999, 12623130, 15367102, 16495223 and 8 more]; ALAS1 [PMID 2095458, 10843999]; ALAS2 [PMID 2095458, 10843999]; AMDHD2 [PMID 10843999, 12623130]; ASPG [PMID 10843999, 28542249]; AWAT1 [PMID 10843999]; AWAT2 [PMID 10843999, 15220349, 15671038, 16106050, 24799687, 28096191]; BAAT [PMID 2037576, 8034703, 9153233, 10092594, 10578051, 10817395 and 12 more].
ACSS2 catalyses a step that follows the step catalysed by BCHE [PMID 10843999]; CERS1 [PMID 9872981, 10843999, 16100120, 16793762, 18165233, 20502986 and 7 more]; CERS2 [PMID 10843999, 16100120, 16793762, 18165233, 20110363, 20502986 and 7 more]; CERS3 [PMID 10843999, 16100120, 16793762, 18165233, 20502986, 20919646 and 7 more]; CERS4 [PMID 10843999, 12912983, 16100120, 16793762, 18165233, 20502986 and 7 more]; CERS5 [PMID 10843999, 16100120, 16793762, 18165233, 20502986, 20919646 and 6 more]; CERS6 [PMID 10843999, 15823095, 16100120, 16793762, 18165233, 20502986 and 8 more]; CHAT [PMID 1339386, 10843999, 10861222, 12623130]; CLYBL [PMID 10843999, 11741334, 12623130, 24334609]; COASY [PMID 10843999, 11923312, 11994049, 12623130, 14514684]; CPT1A [PMID 44, 1988962, 3955080, 7551818, 7977144, 8214594 and 40 more]; CPT1B [PMID 44, 1988962, 3955080, 7551818, 7977144, 8214594 and 39 more]; CPT1C [PMID 44, 1988962, 3955080, 7551818, 7977144, 8214594 and 32 more]; CPT2 [PMID 44, 1528846, 1988962, 3955080, 7551818, 7977144 and 33 more]; CRAT [PMID 10843999, 12526798]; CROT [PMID 10486279, 10843999]; CYP17A1 [PMID 10843999, 17386955]; DGAT1 [PMID 9756920, 10843999, 11481335, 11672446, 12623130, 14521909 and 1 more]; DGAT2 [PMID 9756920, 10843999, 11481335, 11672446, 12623130, 14521909 and 1 more]; DLAT [PMID 2198287, 10843999]; ELOVL1 [PMID 10843999, 12371743, 16036915, 18728184, 20937905, 23689133]; ELOVL2 [PMID 10843999, 12371743, 20937905]; ELOVL4 [PMID 10843999, 11138005, 12623130, 15189125, 16036915, 18329855 and 1 more]; ELOVL5 [PMID 10843999, 10970790, 12371743, 20937905]; ELOVL6 [PMID 10843999, 11567032, 19505953, 20937905, 21959040].
ACSS2 catalyses a step that follows the step catalysed by ELOVL7 [PMID 10843999, 19505953, 19826053, 20937905, 21959040]; ESD [PMID 4140137, 4190298, 4436331, 8460164, 10843999]; FAR1 [PMID 10843999, 15220348]; FAR2 [PMID 10843999, 15220348]; FASN [PMID 2669958, 7567999, 10843999, 11756679, 12623130, 12689621 and 1 more]; GCAT [PMID 10843999]; GLYAT [PMID 10843999]; GLYATL1 [PMID 10843999]; GLYATL2 [PMID 10843999]; GNPAT [PMID 8186247, 9459311, 9536089, 10553003, 10843999, 12623130]; GNPNAT1 [PMID 10843999, 12623130, 18675810]; GPAM [PMID 10843999, 18238778, 18718904, 19336658]; GPAT2 [PMID 10843999, 18238778, 18718904, 19336658]; GPAT3 [PMID 9212163, 9461603, 10843999, 15367102, 16495223, 16620771 and 6 more]; GPAT4 [PMID 9212163, 9461603, 10843999, 12623130, 15367102, 16495223 and 9 more]; HGSNAT [PMID 10843999]; HIBCH [PMID 8824301, 10843999, 12623130, 13457352]; HMGCR [PMID 1967820, 6833883, 10698924, 10843999, 12623130, 17015489 and 1 more]; HMGCS1 [PMID 1358203, 7913309, 10843999, 12623130]; HMGCS2 [PMID 1358203, 7893153, 10843999, 12623130]; KAT2A [PMID 10843999, 29211711]; LCLAT1 [PMID 9212163, 9461603, 10843999, 15152008, 15367102, 16495223 and 8 more]; LPCAT1 [PMID 9212163, 9461603, 10843999, 15367102, 15485873, 16243729 and 12 more]; LPCAT2 [PMID 10843999, 16243729, 16704971, 16864775, 17182612, 18195019 and 2 more]; LPCAT3 [PMID 10843999, 16243729, 16704971, 16864775, 17182612, 18195019 and 5 more].
ACSS2 catalyses a step that follows the step catalysed by LPCAT4 [PMID 9212163, 9461603, 10843999, 15367102, 15485873, 16243729 and 15 more]; LRAT [PMID 10843999]; MBOAT1 [PMID 10843999, 18195019, 18287005, 18458083, 18772128, 18781350 and 1 more]; MBOAT2 [PMID 10843999, 16243729, 16704971, 16864775, 17182612, 18195019 and 5 more]; MBOAT7 [PMID 10843999, 18094042, 18772128]; MOGAT1 [PMID 10843999, 12618427, 12623130, 12824082, 14970677, 25838202]; MOGAT2 [PMID 10843999, 12618427, 12623130, 12824082, 14970677, 25838202]; MOGAT3 [PMID 10843999, 12618427, 12824082, 14970677, 25838202]; NAA20 [PMID 10843999, 18570629]; NAA25 [PMID 10843999, 18570629]; NAGS [PMID 7126172, 10843999]; NAT1 [PMID 9024171, 10843999, 19842618]; NAT2 [PMID 9024171, 10843999, 19842618]; NAT8 [PMID 10843999]; NMT1 [PMID 3006923, 7797518, 8124721, 8151761, 9353336, 9506952 and 2 more]; NMT2 [PMID 1548743, 3006923, 9353336, 9506952, 10843999, 11527981 and 1 more]; PAFAH1B1 [PMID 7669037, 8028668, 8955149, 10843999, 12623130]; PAFAH1B2 [PMID 7669037, 8028668, 8955149, 10843999, 12623130]; PAFAH1B3 [PMID 7669037, 8028668, 8955149, 10843999, 12623130]; PAFAH2 [PMID 7669037, 8028668, 8955149, 9494101, 10843999, 12623130 and 2 more]; PIGL [PMID 10085243, 10089216, 10843999, 12623130, 14742432]; PLA2G7 [PMID 10843999]; PON1 [PMID 10843999]; PON2 [PMID 10843999]; SAT1 [PMID 1985966, 7873553, 8360194, 10843999, 12623130, 12803540 and 1 more].
ACSS2 catalyses a step that follows the step catalysed by SAT2 [PMID 10843999, 12623130, 12803540]; SIAE [PMID 10843999]; SLC16A1 [PMID 10843999]; SLC16A7 [PMID 10843999]; SLC16A8 [PMID 10843999]; SOAT1 [PMID 8049197, 8407899, 9020103, 9756920, 9857049, 10438503 and 6 more]; SOAT2 [PMID 8049197, 8407899, 9756920, 10438503, 10843999, 11584272 and 3 more]; SPTLC1 [PMID 9363775, 10722674, 10843999, 12623130, 17023427, 17331073 and 9 more]; SPTLC2 [PMID 9363775, 10722674, 10843999, 12623130, 17023427, 17331073 and 9 more]; SPTLC3 [PMID 9363775, 10722674, 10843999, 17023427, 17331073, 19416851 and 8 more]; SPTSSA [PMID 9363775, 10722674, 10843999, 17023427, 17331073, 19416851 and 8 more].
ACSS2 catalyses a step that precedes the step catalysed by AANAT [PMID 8661026, 10722724, 10843999, 12623130, 13084583]; ACAA1 [PMID 10843999]; ACACA [PMID 7732023, 9099716, 10677481, 10843999, 12623130, 16854592 and 8 more]; ACACB [PMID 10843999, 12623130, 20952656]; ACAT1 [PMID 10843999, 17371050]; ACAT2 [PMID 7911016, 9380443, 10843999, 12623130, 15733928]; AK1 [PMID 10843999, 12623130]; AK2 [PMID 5484814, 6182143, 10843999]; AK3 [PMID 10843999]; AK4 [PMID 10843999]; AK5 [PMID 7061426, 7150652, 8717435, 9434148, 10215863, 10843999 and 2 more]; AK7 [PMID 10843999, 12623130]; AK8 [PMID 10843999]; AMPD1 [PMID 1400401, 1429593, 2345176, 9857047, 10843999, 12623130]; AMPD2 [PMID 1400401, 1429593, 2345176, 7646062, 9857047, 10843999 and 2 more]; AMPD3 [PMID 1400401, 1429593, 2345176, 9857047, 10843999, 12623130]; CHAT [PMID 1339386, 10843999, 10861222, 12623130]; CLYBL [PMID 10843999, 24334609]; CRAT [PMID 10843999, 12526798]; DLAT [PMID 2198287, 10843999]; GCAT [PMID 10843999]; GNPNAT1 [PMID 10843999, 12623130, 18675810]; HGSNAT [PMID 10843999, 17397050, 18024218, 19823584, 20583299]; HMGCS1 [PMID 1358203, 7913309, 10843999, 12623130]; HMGCS2 [PMID 1358203, 7893153, 10843999, 12623130].
ACSS2 catalyses a step that precedes the step catalysed by LPCAT1 [PMID 10843999]; LPCAT2 [PMID 10843999]; LRAT [PMID 10843999]; NAA20 [PMID 10843999, 18570629]; NAA25 [PMID 10843999, 18570629]; NAGS [PMID 1286669, 2211729, 7126172, 10843999, 12459178]; NAT1 [PMID 9024171, 10843999, 19842618]; NAT2 [PMID 9024171, 10843999, 19842618]; NAT8 [PMID 10843999]; NT5C1A [PMID 8967393, 10843999, 11133996]; NT5C1B [PMID 10843999, 11690631, 12750059]; NT5C2 [PMID 10843999, 11133996, 12623130]; NT5C3A [PMID 10843999]; NT5E [PMID 10843999]; SAT1 [PMID 1985966, 7873553, 8360194, 10843999, 12623130, 12803540 and 1 more]; SAT2 [PMID 10843999, 12623130, 12803540]; SLC33A1 [PMID 9096318, 10843999, 12623130, 12739170, 19061983, 22243965].